Olfr135 (MGI:MGI:2177518)
GO-CAM causal activity model. Organism: Mus musculus.

Annotated activities:
- Or2n1c acts causally upstream of or within G protein-coupled receptor signaling pathway [sequence alignment: PMID 14611657]
- Or2n1c acts causally upstream of or within sensory perception of smell [sequence alignment: PMID 14611657]
- Or2n1c has olfactory receptor activity [sequence alignment: PMID 14611657]
Other statements:
- Or2n1c (located in membrane) [sequence alignment: PMID 14611657]